Lignin formation in poplar
Factors underlying a latitudinal gradient in the S/G lignin monomer ratio in natural poplar variants. Weiwei Zhu, et al. Proc Natl Acad Sci U S A. 2025 Aug 20;122(34). PMC12403099, F1

Lignin formation in poplar. Phenylalanine produced in the plastids is metabolized into lignin monomers (or monolignols) in the cytoplasm via the phenylpropanoid pathway (Top). Monolignols are then exported to the apoplast and assembled into the growing lignin chain via free-radical coupling (Bottom). Poplar lignins consist of syringyl (S) and coniferyl (G) with minor amounts of p-hydroxyphenyl (H) units. The major linkage shown in the lignin polymer structure is β–O–4 (∼80%, red); minor linkages include β–5, β–β, and 4–O–5 (<5%, blue); and trace linkages include β–1 and 5 to 5/4–O–β (<3%, not shown). p-Hydroxybenzoate (BA) conjugates represent ~10% on a monolignol basis. Key lignin biosynthetic genes include PAL, C4H, C3H, COMT, CCoAOMT, 4CL, HCT, C3′H, and CSE; polymerization is catalyzed by PRXs and LACs. CHS is the first enzyme in the flavonoid biosynthetic pathway

Possible Homo sapiens genes, matched automatically to the figure's text: COMT, CAD, PRX, IH
